Caption: (Left) List of neuro-diseases and disorders in which GFAP and/or GFAP-BDP is released into biofluid. (Right) Schematic showing how GFAP BDP is generated after TBI and how both GFAP-BDP and to a lesser extent intact GFAP are released into interstitial fluid (ISF)/extracellular fluid. From there, these proteins diffused into the subarachnoid CSF []. GFAP-BDP/GFAP then either drain directly into the veins (glymphatic pathway, dashed arrows) or continue to follow the CSF flow through the ventricles and then enter the circulation by diffusing through the BBB. Blood-based GFAP and GFAP-BDP can be detected as a biomarker, but they also can serve as autoantigen, triggering autoantibody response in a subset of patients.
Paper: Glial Fibrillary acidic protein: From intermediate filament assembly and gliosis to neurobiomarker. Zhihui Yang, et al. Trends Neurosci. ;38(6):364-374. PMC4559283, F5
Pathway figure: Glial Fibrillary acidic protein: From intermediate filament assembly and gliosis to neurobiomarker
